Dibutyl Phthalate
Carassius auratus, Comparative Toxicogenomics Database, MeSH D003993

Dibutyl Phthalate results in increased activity of protein:
- ESR1 (PMID 18980245)
